The effects of Cordyceps militaris on the levels of the main molecules in the TLR4/NFKB pathway in CKD patients
Cordyceps militaris Improves Chronic Kidney Disease by Affecting TLR4/NF-κB Redox Signaling Pathway. Tingli Sun, et al. Oxid Med Cell Longev. 2019;2019:7850863. PMC6462325, F4

The effects of Cordyceps militaris on the levels of the main molecules in the TLR4/NF-κB pathway in CKD patients. (a) Relative mRNA level of TLR4. (b) Relative mRNA level of NF-κB. (c) Relative mRNA level of COX2. (d) Relative mRNA level of IL-1β. (e) Relative mRNA level of TNF-α. (f) The concentration of TLR4. (g) The concentration of NF-κB. (h) The concentration of COX2. (i) The concentration of IL-1 (j). The concentration of TNF-α. All data were presented as mean value ± SD. There were statistically significant differences if ∗P < 0.05 vs. the control group.

Possible Homo sapiens genes, matched automatically to the figure's text: IL1B, MT-CO2, TLR4
